# Neutrophils: G-protein-coupled receptor
Organism: Homo sapiens
SIGNOR pathway: SIGNOR-NeutroGPCR

Neutrophils express a large number of G-protein-coupled receptors (GPCRs) that participate in host defense and inflammation. A common feature of these receptors is that they activate the chemotactic migration of neutrophils.

Causal relations, from stimulus to outcome:
- GNB1 (Guanine nucleotide-binding protein G(I)/G(S)/G(T) subunit beta-1) is a component of GNB/GNG (complex).
  Evidence (PMID 23994464; Homo sapiens): Instead, our current understanding is that the majority of GPCR signal transduction in neutrophils occurs through the Gβγ subunit
- GNG2 (Guanine nucleotide-binding protein G(I)/G(S)/G(O) subunit gamma-2) is a component of GNB/GNG (complex).
  Evidence (PMID 23994464; Homo sapiens): Instead, our current understanding is that the majority of GPCR signal transduction in neutrophils occurs through the Gβγ subunit
- 1D-myo-inositol 1,4,5-trisphosphate (small molecule) up-regulates the activity of ITPR1 by chemical activation.
  Evidence (PMID 24646566; Homo sapiens): The key event in activation of fluid secretion is an increase in intracellular [ca2+] ([ca2+]i) triggered by ip3-induced release of ca2+ from er via the ip3r. ip3rs determine the site of initiation and the pattern of [ca2+]i signal in the cell.
- GPCR (protein family) up-regulates GNAI1.
  Evidence (PMID 23994464; Homo sapiens): Activation of those receptors triggers the dissociation of the GPCR-specific Gα subunit from the shared Gβγ dimer and concomitant activation of various signal transduction pathways by both G-protein fragments
- GPCR (protein family) up-regulates the activity of GNAI1 by binding.
  Evidence (PMID 31160049; Homo sapiens): Here we systematically quantified ligand-induced interactions between 148 GPCRs and all 11 unique G alpha subunit C-termini. For each receptor, we probed chimeric G alpha subunit activation via a transforming growth factor-alpha (TGF alpha) shedding response in HEK293 cells lacking endogenous Gq/11- and G12/13- signaling.   We defined positive coupling if any member of the subfamily scored LogRAi ≥ -1 and negative coupling if all of the members scored LogRAi < -1 (Figure 3A-B). ROC analysis gives AUC = 0.78 (Figure S4A) when considering high-confidence known coupling data and suggested a threshold of LogRAi ≥ -1.0 for defining true couplings.   The score associated to this interaction has a LogRAi ≥ -1.0.
- GPCR (protein family) up-regulates the activity of GNB/GNG (complex) by binding.
  Evidence (PMID 23994464; Homo sapiens): Instead, our current understanding is that the majority of GPCR signal transduction in neutrophils occurs through the G gamma/beta subunit. G-protein-coupled receptors in neutrophils primarily signal through the Gβγ heterodimer, activating two parallel pathways through PLCβ2/3 and PI3Kγ.
- GNAI1 (Guanine nucleotide-binding protein G(i) subunit alpha-1) down-regulates 3',5'-cyclic AMP (small molecule) (indirect).
  Evidence (PMID 23994464; Homo sapiens): The G alpha I subunit inhibits adenylyl cyclase activity and therefore reduces cytoplasmic cAMP levels
- ITPR1 (Inositol 1,4,5-trisphosphate-gated calcium channel ITPR1) up-regulates the quantity of calcium(2+) (small molecule) by chemical modification.
  Evidence (PMID 24646566; Homo sapiens): The key event in activation of fluid secretion is an increase in intracellular [ca2+] ([ca2+]i) triggered by ip3-induced release of ca2+ from er via the ip3r. ip3rs determine the site of initiation and the pattern of [ca2+]i signal in the cell.
- GNB/GNG (complex: GNG2, GNB1) up-regulates PI3K (complex).
  Evidence (PMID 23994464): Similar to PLCβ activation, PI3K-activation by neutrophil GPCRs also occurs primarily through Gβγ subunits, through the unique PI3Kγ isoform which is directly activated by Gβγ dimers
- GNB/GNG (complex) up-regulates PLCB3.
  Evidence (PMID 23994464): However, it was later shown that other PLCβ isoforms (particularly PLCβ2 and PLCβ3) can also be directly activated by Gβγ subunits
- GNB/GNG (complex) up-regulates PLCB2.
  Evidence (PMID 23994464): However, it was later shown that other PLCβ isoforms (particularly PLCβ2 and PLCβ3) can also be directly activated by Gβγ subunits
- PLCB2 (1-phosphatidylinositol 4,5-bisphosphate phosphodiesterase beta-2) up-regulates the quantity of 1D-myo-inositol 1,4,5-trisphosphate(6-) (small molecule) by chemical modification.
  Evidence (PMID 23994464; Homo sapiens): The first phase of this signal is likely mediated by phospholipase Cβ (PLCβ) enzymes leading to the generation of IP3 and concomitant release of Ca2+ from intracellular stores
- PLCB2 up-regulates the quantity of superoxide (small molecule) (indirect).
  Evidence (PMID 23994464): The PI3Kγ pathway (but not PLCβ2/3) is required for chemotaxis of the cells while both pathways are required for GPCR-induced superoxide release
- PLCB3 (1-phosphatidylinositol 4,5-bisphosphate phosphodiesterase beta-3) up-regulates the quantity of superoxide (small molecule) (indirect).
  Evidence (PMID 23994464): The PI3Kγ pathway (but not PLCβ2/3) is required for chemotaxis of the cells while both pathways are required for GPCR-induced superoxide release
- PLCB3 up-regulates the quantity of 1D-myo-inositol 1,4,5-trisphosphate(6-) (small molecule) by chemical modification.
  Evidence (PMID 23994464; Homo sapiens): The first phase of this signal is likely mediated by phospholipase Cβ (PLCβ) enzymes leading to the generation of IP3 and concomitant release of Ca2+ from intracellular stores
- PI3K (complex: PIK3R1, PIK3CA) up-regulates the quantity of superoxide (small molecule) (indirect).
  Evidence (PMID 23994464): The PI3Kγ pathway (but not PLCβ2/3) is required for chemotaxis of the cells while both pathways are required for GPCR-induced superoxide release
- PI3K (complex) up-regulates Chemotaxis (phenotype) (indirect).
  Evidence (PMID 23994464): The PI3Kγ pathway (but not PLCβ2/3) is required for chemotaxis of the cells while both pathways are required for GPCR-induced superoxide release
- GNB1 up-regulates PLCB2 by binding.
  Evidence (PMID 1465133; Homo sapiens): Activation of plc-beta 2 by beta gamma subunits may be an important mechanism by which pertussis toxin-sensitive g proteins stimulate plc.
- GNB1 up-regulates PI3K (complex) by binding.
  Evidence (PMID 16537363; Homo sapiens, neuron): Gbetagamma subunits released from gi can activate pi3k (phosphoinositide 3-kinase), and can be therefore implicated in smo-dependent activation of akt
- GNB1 up-regulates the activity of GNG2 by binding.
  Evidence (PMID 10696571): GNB1 dissociates from the receptor, bound with GNG2 as stable dimer
- GNG2 up-regulates PI3K (complex) by binding.
  Evidence (PMID 16537363; Homo sapiens, neuron): Gbetagamma subunits released from gi can activate pi3k (phosphoinositide 3-kinase), and can be therefore implicated in smo-dependent activation of akt.
  Evidence (PMID 17419683; Homo sapiens): Gbetagamma subunits released from gi can activate pi3k (phosphoinositide 3-kinase), and can be therefore implicated in smo-dependent activation of akt.
- GNG2 up-regulates the activity of GNB1 by binding.
  Evidence (PMID 10696571): GNG2 dissociates from the activated receptor, bound with GNB1 as stable dimer.

Genes: GNAI1, GNB1, GNG2, ITPR1, PIK3CA, PIK3R1, PLCB2, PLCB3